Organism: Escherichia fergusonii (strain ATCC 35469 / DSM 13698 / CCUG 18766 / IAM 14443 / JCM 21226 / LMG 7866 / NBRC 102419 / NCTC 12128 / CDC 0568-73)

Member: Glycerol-3-phosphate dehydrogenase [NAD(P)+], gene gpsA (EFER_3602), UniProt B7LTL5, EC 1.1.1.94
  dihydroxyacetone phosphate + NADH + H(+) => sn-glycerol 3-phosphate + NAD(+) [RHEA:11092]
  dihydroxyacetone phosphate + NADPH + H(+) => sn-glycerol 3-phosphate + NADP(+) [RHEA:11096]
  Location: Cytoplasm
  Function: Catalyzes the reduction of the glycolytic intermediate dihydroxyacetone phosphate (DHAP) to sn-glycerol 3-phosphate (G3P), the key precursor for phospholipid synthesis.
  Evidence for the pathway: by sequence model

Pathway: glycerophospholipid metabolism (membrane lipid metabolism) in Escherichia fergusonii (strain ATCC 35469 / DSM 13698 / CCUG 18766 / IAM 14443 / JCM 21226 / LMG 7866 / NBRC 102419 / NCTC 12128 / CDC 0568-73).
